Control of the FA pathway by SUMO and SUMO-like modifications
How SUMOylation Fine-Tunes the Fanconi Anemia DNA Repair Pathway. Kate E. Coleman, et al. Front Genet. 2016;7:61. PMC4835495, FIGURE 2

Control of the FA pathway by SUMO and SUMO-like modifications. (A) Regulated release of the FAAP20 subunit from FANCA is required for SUMOylation of FANCA via the E2 conjugating enzyme Ubc9. Removal of FAAP20 inhibits the recruitment of the downstream TLS polymerase REV1 during ICL repair, resulting in decreased TLS-mediated mutagenesis. SUMOylation of FANCA subsequently triggers RNF4-mediated polyubiquitylation and proteasome-mediated degradation. (B) The ID complex is targeted for SUMOylation in a manner dependent on the activities of the ATR kinase, the FA core complex, and the SUMO E3 ligases PIAS1/PIAS4. Alternatively, SUMOylation can be removed by the SUMO protease SENP6. SUMOylation of the ID complex allows for recognition by RNF4, leading to ID complex polyubiquitylation and removal from damage sites via the DVC1-p97 segregase complex. (C) The SLX4 complex acts as a SUMO E3 ligase by triggering its own SUMOylation in addition to that of the DNA repair/recombination endonuclease XPF. This SLX4-dependent SUMOylation is dependent on the E2 Ubc9, as well as its own SIMs and BTB domains, and is important to prevent mitotic catastrophe following CFS expression. (D) The SUMO E3 ligases PIAS1 and PIAS4 promote DSB repair by localizing to damage sites and SUMOylating multiple target proteins, including BRCA1 and 53BP1. This SUMOylation is required for proper ubiquitin-adduct formation mediated by RNF8, RNF168, and BRCA1 to initiate a DNA damage response (DDR). (E) The SUMO-like domain SLD2 of UAF1 directs USP1-UAF1 targeting to its substrates via SIMs located within FANCI and the PCNA-interacting protein hELG1. These SLD-SIM interactions regulate deubiquitylation of FANCD2 and PCNA-Ub substrates, respectively, to coordinate HR and TLS activities during FA DNA repair.

Automatic matches of the figure's words to Homo sapiens gene names (unchecked): RNF4, REV1, ATRIP, ATR, FANCI, FANCD2, SENP6, USP1, SLX4, PIAS1, RNF168, ERCC1, PCNA, BRCA1
